Reactions and enzymes of one metabolic pathway
- tropinone reductase I (EC 1.1.1.206); tropinone reductase II (EC 1.1.1.236); methylecgonone reductase (EC 1.1.1.334): tropine + NADP+ = tropinone + NADPH + H+
   note: pseudotropine forming tropinone reductase; natural substrates
   ids: KEGG R02832,R06734; MetaCyc TROPINE-DEHYDROGENASE-RXN,TROPINONE-REDUCTASE-RXN; SABIO-RK 2698,2773; BRENDA BR33667,BR33679,BS230684,BS230695
- tropine acyltransferase (EC 2.3.1.185): tropine + (R)-3-(phenyl)lactate glucoside = littorine + D-glucopyranose
   note: natural substrates
   ids: MetaCyc RXN-8254
- hyoscyamine (6S)-dioxygenase (EC 1.14.11.11); 6beta-hydroxyhyoscyamine epoxidase (EC 1.14.20.13): (6S)-6beta-hydroxyhyoscyamine + 2-oxoglutarate + O2 = scopolamine + succinate + CO2 + H2O
   note: natural substrates
   ids: KEGG R03737; MetaCyc 6-BETA-HYDROXYHYOSCYAMINE-EPOXIDASE-RXN; SABIO-RK 3497; BRENDA BR40455
- hyoscyamine (6S)-dioxygenase (EC 1.14.11.11): L-hyoscyamine + 2-oxoglutarate + O2 = (6S)-hydroxyhyoscyamine + succinate + CO2
   note: natural substrates
   ids: KEGG R03812; MetaCyc HYOSCYAMINE-6-DIOXYGENASE-RXN; SABIO-RK 8992; BRENDA BR40457
-  (EC 43380); aromatic 2-oxoacid reductase (EC 1.1.1.110); hydroxyphenylpyruvate reductase (EC 1.1.1.237) [Escherichia coli K-12 hcxB]; glyoxylate reductase (EC 1.1.1.26) [Saccharomyces cerevisiae S288C GOR1]; L-lactate dehydrogenase (EC 1.1.1.27) [Homo sapiens LDHAL6A, LDHAL6B, LDHA, LDHB, LDHC; Mus musculus Ldha, Ldhb, Ldhc; Bacillus subtilis subsp. subtilis str. 168 ldh]; D-2-hydroxyacid dehydrogenase (NADP+) (EC 1.1.1.272); D-lactate dehydrogenase (EC 1.1.1.28) [Escherichia coli K-12 ldhA]; L-2-hydroxycarboxylate dehydrogenase (NAD+) (EC 1.1.1.337); D-2-hydroxyacid dehydrogenase (NAD+) (EC 1.1.1.345); malate dehydrogenase (EC 1.1.1.37) [Homo sapiens MDH1, MDH2, PHGDH; Mus musculus Mdh1, Mdh2; Saccharomyces cerevisiae S288C MDH2, MDH1, MDH3; Escherichia coli K-12 mdh; Arabidopsis thaliana MDH1, MDH2, MDH3, At1g53240, At3g15020, At3g47520, PMDH1, PMDH2; Bacillus subtilis subsp. subtilis str. 168 mdh]; glyoxylate reductase (NADP+) (EC 1.1.1.79) [Homo sapiens GRHPR; Mus musculus Grhpr; Saccharomyces cerevisiae S288C GOR1; Escherichia coli K-12 ghrA, ghrB; Arabidopsis thaliana GLYR1, GLYR2, HPR2, HPR3]; diiodophenylpyruvate reductase (EC 1.1.1.96): (R)-3-(phenyl)lactate + NAD+ = 3-phenylpyruvate + NADH + H+
   note: NADP+ (see R01371); natural substrates
   ids: KEGG R01370; MetaCyc RXN-10816; SABIO-RK 1572,9871; BRENDA BR52504,BS186998
-  (EC 2.4.1): UDP-alpha-D-glucose + (R)-3-(phenyl)lactate = (R)-3-(phenyl)lactate glucoside + UDP
   note: natural substrates
   ids: MetaCyc RXN-22720
- tryptophan-phenylpyruvate transaminase (EC 2.6.1.28); tyrosine transaminase (EC 2.6.1.5) [Homo sapiens TAT; Mus musculus Tat; Arabidopsis thaliana ISS1, TAT]; aromatic-amino-acid transaminase (EC 2.6.1.57) [Saccharomyces cerevisiae S288C ARO8, ARO9; Escherichia coli K-12 tyrB]; glutamine-phenylpyruvate transaminase (EC 2.6.1.64) [Homo sapiens KYAT1; Mus musculus Kyat1]; aspartate-phenylpyruvate transaminase (EC 2.6.1.70): phenylpyruvate + L-tyrosine = phenylalanine + 3-(4-hydroxyphenyl)-2-oxopropanoate
   note: natural substrates
   ids: MetaCyc RXN-15200; BRENDA BS356435
-  (EC 2.3.1); chalcone synthase (EC 2.3.1.74) [Arabidopsis thaliana CHS; Bacillus subtilis subsp. subtilis str. 168 bcsA]: 1-Methylpyrrolinium + 2 Malonyl-CoA + H2O <=> 4-(1-Methyl-2-pyrrolidinyl)-3-oxobutanoate + 2 CoA + 2 CO2 + H+
   note: natural substrates
   ids: MetaCyc RXN-22717
-  (EC 1.14.13): 4-(1-methyl-2-pyrrolidinyl)-3-oxobutanoate + dioxygen + reduced [NADPH-hemoprotein reductase] + H+ = tropinone + CO2 + oxidized [NADPH-hemoprotein reductase] + H2O
   note: natural substrates, generic, protein
   ids: MetaCyc RXN-22718
- no enzyme assigned: littorine = (S)-atropine
   note: natural substrates
   ids: MetaCyc RXN-8255
- no enzyme assigned: 4-(1-methyl-2-pyrrolidinyl)-3-oxobutanoate + H+ = hygrine + CO2
   note: natural substrates
   ids: MetaCyc RXN-22716
Gene names in square brackets are Swiss-Prot proteins with that EC number.

Pathway: tropane alkaloids biosynthesis (MetaCyc pathway; reactions matched in BKMS-react)